Reaction: a short-chain 2-methyl fatty acyl-CoA + propanoyl-CoA = a short-chain 2-methyl-3-oxoacyl-CoA + CoA
Not balanced or not checked.
Compounds:
- a short-chain 2-methyl fatty acyl-CoA (MNXM1134787; metacycM:Short-Chain-2-Me-Fatty-Acyl-CoA), C26H39N7O17P3S*, charge -4, SMILES [*]CCC(C)C(=O)SCCNC(=O)CCNC(=O)[C@H](O)C(C)(C)COP(=O)([O-])OP(=O)([O-])OC[C@H]1O[C@@H](N2C=NC3=C2N=CN=C3N)[C@H](O)[C@@H]1OP(=O)([O-])[O-]
- propanoyl-CoA (MNXM1364266; chebi:57392), C24H36N7O17P3S, charge -4, SMILES CCC(=O)SCCNC(=O)CCNC(=O)[C@H](O)C(C)(C)COP(=O)([O-])OP(=O)([O-])OC[C@H]1O[C@@H](N2C=NC3=C2N=CN=C3N)[C@H](O)[C@@H]1OP(=O)([O-])[O-]
- a short-chain 2-methyl-3-oxoacyl-CoA (MNXM1134789; metacycM:Short-Chain-2-Methyl-3-oxoacyl-CoAs), C26H37N7O18P3S*, charge -4, SMILES [*]CC(=O)C(C)C(=O)SCCNC(=O)CCNC(=O)[C@H](O)C(C)(C)COP(=O)([O-])OP(=O)([O-])OC[C@H]1O[C@@H](N2C=NC3=C2N=CN=C3N)[C@H](O)[C@@H]1OP(=O)([O-])[O-]
- CoA (MNXM727276; chebi:57287), C21H32N7O16P3S, charge -4, SMILES CC(C)(COP(=O)([O-])OP(=O)([O-])OC[C@H]1O[C@@H](N2C=NC3=C2N=CN=C3N)[C@H](O)[C@@H]1OP(=O)([O-])[O-])[C@@H](O)C(=O)NCCC(=O)NCCS

The same reaction in each source database:
- MetaCyc: a short-chain 2-methyl fatty acyl-CoA + propanoyl-CoA <= a short-chain 2-methyl-3-oxoacyl-CoA + coenzyme A

Names: acetyl-CoA C-acyltransferase
EC numbers: 2.3.1.16 (acetyl-CoA C-acyltransferase)
Source identifiers: MetaCyc RXN-21785
MetaNetX MNXR193413
